L-asparagine degradation I
Source: HumanCyc, through Pathway Commons. Organism: Homo sapiens.
The pairs below are inferred automatically from reactions and complexes. Any citations are for those, not for the pair itself.

Network:
L-asparagine zwitterion is consumed under control of ASPG [PMID 24657844, 28542249]; ASRGL1 [PMID 19839645].
L-asparagine zwitterion is used to produce ammonium; L-aspartate(1-) [PMID 927171, 2789201, 3440704, 3828285, 5269237, 6088513 and 3 more].
ASPG controls production of ammonium [PMID 28542249]; L-aspartate(1-) [PMID 24657844, 28542249].
ASRGL1 controls production of ammonium [PMID 11984834, 19839645]; L-aspartate(1-) [PMID 11984834, 19839645, 22861376, 22891768, 24768817].

Genes (2): ASPG, ASRGL1
Small molecules (3): L-asparagine zwitterion; L-aspartate(1-); ammonium